taurine (Homo sapiens): relations recorded in Recon X
Pathway Commons derived these pairs by rule from the database's reactions. Any PMIDs belong to those reactions, and may not test the pair.

taurine is produced from L-cysteate(1-); adenosine 5'-monophosphate [PMID 11980911]; coenzyme A(4-) [PMID 3741411, 6884990, 10884298, 11980911, 12239217, 12543708 and 1 more]; hypotaurine [PMID 7295801, 13979247, 15189131, 16680556]; taurochenodeoxycholate [PMID 11980911]; taurocholate [PMID 3741411, 6884990, 10884298, 12239217, 12543708, 15026425]; taurodeoxycholate [PMID 10884298, 11980911]; taurolithocholate [PMID 11980911].
taurine is used to produce adenosine 5'-monophosphate [PMID 11980911]; coenzyme A(4-) [PMID 3741411, 6884990, 10884298, 11980911, 12239217, 12543708 and 1 more]; hypotaurine [PMID 7295801, 13979247, 16680556]; taurochenodeoxycholate [PMID 11980911]; taurocholate [PMID 3741411, 6884990, 10884298, 12239217, 12543708, 15026425]; taurodeoxycholate [PMID 10884298, 11980911]; taurolithocholate [PMID 11980911].
taurine reacts with chenodeoxycholoyl-CoA [PMID 11980911]; choloyl-CoA(4-) [PMID 3741411, 6884990, 10884298, 12239217, 12543708, 15026425]; deoxycholoyl-CoA(4-) [PMID 10884298, 11980911]; lithocholate [PMID 11980911].